ModE - Pseudomonadaceae
Pseudomonadaceae, RegPrecise 3

Biological process: Molybdenum homeostasis
Effector: Molybdate
Regulator family: ModE
Regulator type: Transcription factor
Regulation mode: repressor (activator)
Genomes: Azotobacter vinelandii AvOP (4 genes); Pseudomonas putida KT2440 (3 genes); Pseudomonas aeruginosa PAO1 (3 genes); Pseudomonas fluorescens Pf-5 (3 genes); Pseudomonas syringae pv. tomato str. DC3000 (3 genes); Pseudomonas stutzeri A1501 (4 genes); Pseudomonas entomophila L48 (3 genes); Pseudomonas mendocina ymp (3 genes)
Most common sites: CGCTATATCATTTGCACTATAAAT, CTTTATATAAAACTGGATAAATAG, CGCTATATAGTTAAGGCTATAACG, CGCTATATTCCAAAAGCCATAGCG, CGCTATATATTCCGCTATATAGCG, CGCTATATATTTAAATATATAGCG

Regulated gene orthologs, most conserved first:
- modA (Molybdate ABC transporter, substrate-binding protein): 8 of 8 genomes (Avin_50670, PP3828, PA1863, PFL_3412, PSPTO2973, PST_1347, PSEEN2286, Pmen_4339)
- modB (Molybdate ABC transporter, permease protein): 8 of 8 genomes (Avin_50660, PP3829, PA1862, PFL_3413, PSPTO2974, PST_1346, PSEEN2285, Pmen_4340)
- modC (Molybdate ABC transporter, ATP-binding protein): 8 of 8 genomes (Avin_50650, PP3830, PA1861, PFL_3414, PSPTO2975, PST_1345, PSEEN2284, Pmen_4341)
- modE (Molybdate-responsive transcriptional regulator ModE): 2 of 8 genomes (Avin_50680, PST_1348)
